SAMM50: pathway-derived functional interactions
Reactome functional interaction network. Organism: Homo sapiens.

- SAMM50 is functionally linked, without direction, to [same complex, shared input] APOO, APOOL, CHCHD3, CHCHD6, DNAJC11, HSPA9, IMMT, MICOS10, MICOS13, TMEM11.
- SAMM50 is functionally linked, without direction, to [same complex] MTX1, MTX2.